AR-SART3 complex
Homo sapiens, CORUM

SART3 (Tip110) prevents complex formation between androgen receptor (AR) and androgen-responsive elements (AREs).

Synonyms: AR-Tip110 complex
Functions: nucleus; regulation of DNA-templated transcription; cellular response to steroid hormone stimulus
Drugs: Using luciferase reporter gene experiments in LNCaP cancer cells, it was shown that (the non-FDA approved drug) Metribolone (R1881) increases the activity of the AR-SART3 complex (PMID: 15031286). However, SART3 acts as repressor of the androgen receptor activity.
Cell line: HEK293 cells
Purification: coimmunoprecipitation
Reference: PMID 15031286

Subunits (2):
- AR (androgen receptor): Androgen receptor
- SART3 (spliceosome associated factor 3, U4/U6 recycling protein): Squamous cell carcinoma antigen recognized by T-cells 3
